Pathway figure: Crucial Role of Oncogenic KRAS Mutations in Apoptosis and Autophagy Regulation: Therapeutic Implications
Paper: Crucial Role of Oncogenic KRAS Mutations in Apoptosis and Autophagy Regulation: Therapeutic Implications. Anabela Ferreira, et al. Cells. 2022 Jul;11(14):2183. PMC9319879, F1
Text mining of the figure suggests these Homo sapiens genes: MTOR, GRB2, KRAS, GIP, RALGDS, TIAM1

Caption: KRAS major effectors and cellular functions. KRAS proteins are activated upon activation of an RTK-like EGFR. KRAS is a GTPase that functions as an on/off switch that alternates between an active GTP-bound and an inactive GDP-bound state, regulated by GAPs and GEFs, such as Sos1. This oncogene regulates several effector pathways, including the MAPK and PI3K/AKT pathways. GTP-bound KRAS leads to the activation of RAF proteins, resulting in the initiation of MAPK signaling. Subsequently, MEK is activated and, in turn, phosphorylates and activates ERK. Downstream of this, ERK can regulate numerous transcription factors, promoting cell cycle progression and influencing proliferation and apoptosis. Besides MAPK pathway, KRAS can interact with PI3K, whose activation leads to the phosphorylation of PIP2, resulting in PIP3. This second messenger is able to activate a large number of proteins containing a pleckstrin homology domain, including PDK1 and AKT, whose main downstream effector is mTOR. These proteins regulate cell cycle progression, cell survival, glucose metabolism, cell growth and proliferation. In addition to MAPK and PI3K/AKT pathways, KRAS can activate RALGDS, whose downstream effector is RAL GTPases, promoting cell cycle progression and survival. Furthermore, KRAS interacts with Tiam1, a Rho family GTPase, which is implicated in the development of RAS-driven tumors, growth transformation and promotion of cell survival. KRAS also binds to PLCε 44, a phospho-lipase C isoform responsible for KRAS mediated production of DAG, resulting in calcium release and activation of the PKC signaling cascade, involved in survival, proliferation, and calcium mobilization.
